Reaction: S-adenosyl-L-homocysteine + H(+) + (-)-3'-methylcatechin = S-adenosyl-L-methionine + (-)-catechin
Mass and charge balanced.
Compounds:
- S-adenosyl-L-homocysteine (MNXM1102167; chebi:57856), C14H20N6O5S, charge 0, SMILES NC1=NC=NC2=C1N=CN2[C@@H]1O[C@H](CSCC[C@H]([NH3+])C(=O)[O-])[C@@H](O)[C@H]1O
- H(+) (MNXM1; mnx:PROTON), H, charge 1, SMILES [H+]
- (-)-3'-methylcatechin (MNXM819038; metacycM:CPD-21288), C16H16O6, charge 0, SMILES COC1=C(O)C=CC([C@@H]2OC3=C(C[C@H]2O)C(O)=CC(O)=C3)=C1
- S-adenosyl-L-methionine (MNXM1363767; chebi:59789), C15H23N6O5S, charge 1, SMILES C[S+](CC[C@H]([NH3+])C(=O)[O-])C[C@H]1O[C@@H](N2C=NC3=C2N=CN=C3N)[C@H](O)[C@@H]1O
- (-)-catechin (MNXM734432; chebi:33992), C15H14O6, charge 0, SMILES OC1=CC2=C(C[C@@H](O)[C@H](C3=CC(O)=C(O)C=C3)O2)C(O)=C1

The same reaction in each source database:
- MetaCyc: S-adenosyl-L-methionine + (-)-catechin => S-adenosyl-L-homocysteine + (-)-3'-methylcatechin + H+
- ModelSEED: S-Adenosyl-L-methionine + (-)-Catechin = S-Adenosyl-homocysteine + H+ + (-)-3'-methylcatechin

Names: flavone 3'-O-methyltransferase
EC numbers: 2.1.1.42 (flavone 3'-O-methyltransferase)
Source identifiers: MetaCyc RXN-19656, ModelSEED rxn46962
MetaNetX MNXR187181
